TASOR
Organism: Homo sapiens
Identifier: Q9UK61
Protein name: Protein TASOR

Regulation collected from pathway and interaction resources:
1. Binding partners, no direction known: TBC1D4 [HPRD, SPIKE; PMID 12421765, 17145710]; TOM1L1 [HPRD, SPIKE; PMID 16169070, 17145710]

Intercellular roles and location: intracellular